Causal activity model. Organism: Drosophila melanogaster.

1. UDP-glucose 4-epimerase activity, enabled by Gale [mutant phenotype: FB:FBrf0211672, PMID 20519568, PMID 22654673]
   UDP-D-galactose => UDP-D-glucose [PMID 20519568]
   occurs in: cytosol [GO_REF:0000111]
   part of: beta-D-galactose catabolic process via UDP-galactose, Leloir pathway [PMID 20519568, PMID 22654673]
2. aldose 1-epimerase activity, enabled by Galm1 [sequence similarity: GO_REF:0000024]
   beta-D-galactose => alpha-D-galactose [FB:FBrf0255270, GO_REF:0000024]
   occurs in: cytosol [GO_REF:0000024]
   part of: beta-D-galactose catabolic process via UDP-galactose, Leloir pathway [GO_REF:0000024]
3. galactokinase activity, enabled by Galk [mutant phenotype: PMID 27562100]
   alpha-D-galactose => alpha-D-galactose 1-phosphate(2-) [PMID 27562100]
   occurs in: cytosol [GO_REF:0000111]
   part of: beta-D-galactose catabolic process via UDP-galactose, Leloir pathway [PMID 27562100]
4. UDP-glucose:hexose-1-phosphate uridylyltransferase activity, enabled by Galt [mutant phenotype: PMID 20519569, PMID 27562100]
   UDP-D-glucose + alpha-D-galactose 1-phosphate(2-) => UDP-D-galactose + alpha-D-glucose 1-phosphate(2-) [PMID 27562100]
   occurs in: cytosol [GO_REF:0000024]
   part of: beta-D-galactose catabolic process via UDP-galactose, Leloir pathway [PMID 20519569, PMID 27562100]
5. phosphoglucomutase activity, enabled by Pgm1 [direct assay: PMID 2943269]
   alpha-D-glucose 1-phosphate(2-) => alpha-D-glucose 6-phosphate(2-) [FB:FBrf0043784, PMID 2943269]
   occurs in: cytosol [GO_REF:0000111]
   part of: beta-D-galactose catabolic process via UDP-galactose, Leloir pathway [GO_REF:0000024]

Gene products: Gale, Galk, Galm1, Galt, Pgm1

Model: Galactose catabolic process via UDP-galactose (Dmel)